MNXR131994: peptide deformylase

Reaction: N-Formyl-Nle-Ala-NH2 + H2O = Nle-Ala-NH2 + formate
Not balanced or not checked.
Compounds:
- N-Formyl-Nle-Ala-NH2 (MNXM168549; sabiorkM:28780)
- H2O (WATER; mnx:WATER), H2O, charge 0, SMILES [H]O[H]
- Nle-Ala-NH2 (MNXM168698; sabiorkM:28779)
- formate (MNXM39; chebi:15740), CHO2, charge -1, SMILES [H]C(=O)[O-]
EC numbers: 3.5.1.88 (peptide deformylase)

The same reaction in each source database:
- SABIO-RK 13378: H2O + N-Formyl-Nle-Ala-NH2 = Formate + Nle-Ala-NH2
